MNXR203616: reaction in the MetaNetX namespace

Reaction: diphosphate + 5-O-farnesylcyclopolic acid = (2E,6E)-farnesyl diphosphate + cyclopolic acid
Mass and charge balanced.
Compounds:
- diphosphate (MNXM11; chebi:33019), HO7P2, charge -3, SMILES [H]OP(=O)([O-])OP(=O)([O-])[O-]
- 5-O-farnesylcyclopolic acid (MNXM1412197; chebi:232450), C26H36O6, charge 0, SMILES COC1=C(C)C(OC/C=C(\C)CC/C=C(\C)CCC=C(C)C)=C(CO)C2=C1C(=O)OC2O
- (2E,6E)-farnesyl diphosphate (MNXM1363833; chebi:175763), C15H25O7P2, charge -3, SMILES CC(C)=CCC/C(C)=C/CC/C(C)=C/COP(=O)([O-])OP(=O)([O-])[O-]
- cyclopolic acid (MNXM1412196; chebi:232449), C11H12O6, charge 0, SMILES COC1=C(C)C(O)=C(CO)C2=C1C(=O)OC2O

The same reaction in each source database:
- Rhea 82675: cyclopolic acid + (2E,6E)-farnesyl diphosphate = 5-O-farnesylcyclopolic acid + diphosphate
